Regulon: LexA regulon
Species: Magnetospirillum magneticum AMB-1
Database: RegPrecise 3
Biological process: SOS response
Effector: DNA damage
Regulator family: LexA
Regulator locus tag: amb2866
Regulog: LexA - Rhodospirillales
Regulator type: Transcription factor
Regulation mode: repressor
Size: 5 genes in 5 operons
Method: comparative genomics reconstruction; positions are relative to the first gene's start codon

Regulated operons:
- rmuC. Site: GTTCCCGTAATGTTC at 16 (score 5). Genes: rmuC (amb4124): DNA recombination protein RmuC.
- yoaA. Site: GTGCACCAATCGTTC at -33 (score 3.9). Genes: yoaA (amb3608): DinG family ATP-dependent helicase.
- recA. Site: GAACTGAAATGGAAC at -110 (score 1.1). Genes: recA (amb0622): Recombinase A.
- lexA. Sites: AAACAAAACGGAATC at -118 (score -0.6); GTTTGTTCTTTGTTC at -46 (score 4.6). Genes: lexA (amb2866): SOS-response repressor and protease LexA (EC 3.4.21.88).
- dinB. Site: GAACATATGGTGATC at 4 (score 2.3). Genes: dinB (amb0623): DNA polymerase IV (EC 2.7.7.7).
